adenosylmethionine decarboxylase (prokaryotic) (EC 4.1.1.50): catalytic mechanism

S-adenosylmethionine decarboxylase (AdoMetDC) isolated from Thermotoga maritima is an enzyme that catalyses the decarboxylation of S-adenosylmethionine (AdoMet or SAM) to S-adenosyl-5'-(3-methylthiopropylamine) (dcAdoMet). AdoMetDC is regulatory enzyme in the biosynthesis of spermine and spermidine. It is a class 1B AdoMetDC and belongs to a small family of decarboxylating enzymes that act on amino acids using bound pyruvate as an electron sink. AdoMetDC is synthesised as a proenzyme and must undergo self-maturation by nonhydrolytic serinolysis. It is during this process that the pyruvate group is formed at the carboxy terminus of the alpha chain.
Reference protein: S-adenosylmethionine decarboxylase proenzyme, speH (Q9WZC3) of Thermotoga maritima (strain ATCC 43589 / DSM 3109 / JCM 10099 / NBRC 100826 / MSB8)
Reaction: S-adenosyl-L-methionine zwitterion (CHEBI:59789) + hydron (CHEBI:15378) => carbon dioxide (CHEBI:16526) + S-adenosylmethioninaminium (CHEBI:57443)

Catalytic residues:
- Cys83 (Cys83 in PDB 1vr7 chain A, CATH 3.60.90.10): hydrogen bond acceptor, hydrogen bond donor, polar interaction, proton acceptor, proton donor
- Glu62 (Glu62 in PDB 1vr7 chain A, CATH 3.60.90.10), main-C: covalently attached, electrophile, hydrogen bond acceptor, hydrogen bond donor, proton acceptor
- Ser63 (Ser63 in PDB 1vr7 chain A, CATH 3.60.90.10): covalently attached, hydrogen bond acceptor, hydrogen bond donor, nucleophile, polar interaction, proton donor
- His68 (His68 in PDB 1vr7 chain B, CATH 3.60.90.10): hydrogen bond acceptor, hydrogen bond donor, proton acceptor, proton donor
- Ser55 (Ser55 in PDB 1vr7 chain B, CATH 3.60.90.10): electrostatic stabiliser

Mechanism proposal 1 (rating 3 of 3): Nonhydrolytic serinolysis: Ser63 acts as a nucleophile and attacks the carbonyl of Glu62. The oxyoxazolidine intermediate rearranges into an ester intermediate. His68 removes the C-alpha proton from Ser63 causing beta-elimination to form the C-terminus of the beta-chain and the terminal dehydroalanine residue of the alpha chain. The latter tautomerises into an imine and is hydrolysed to form the terminal pyruvoyl residue of the alpha-chain. AdoMet decarboxylation: the pyruvoyl prosthetic group forms a Schiff base with the alpha-amino group of AdoMet. This prompts the loss of the alpha-carboxylate to form an extended enolate system with the negative charge residing on the amide oxygen of the pyruvoyl group. The carbonyl reforms and the alpha-carbon of the intermediate accepts a proton from Cys83. The Schiff base is then hydrolysed and dcAdoMet is released.
Step 1. First step of the non-hydrolytic serinolysis process. The hydroxyl side chain of Ser63 is involved in nucleophilic attack on the main chain carbonyl of Glu62 to form an oxyoxazolidine intermediate.
Step 2. Part of the non-hydrolytic serinolysis process. The oxyoxazolidine intermediate rearranges to form the ester intermediate.
Step 3. Part of the non-hydrolytic serinolysis process. His68 deprotonates the C-alpha of Ser63 causing beta-elimination to form the C-terminus of the beta chain and the terminal dehydroalanine residue of the alpha chain.
Step 4. Part of the non-hydrolytic serinolysis process. The dehydroalanine residue tautomerises into an imine.
Step 5. Part of the non-hydrolytic serinolysis process. Water is involved in nucleophilic attack on the imine.
Step 6. Final step of the non-hydrolytic serinolysis process. Intramolecular elimination of ammonia to form the pyruvoyl residue.
Step 7. First step of Schiff base formation. The amine group is deprotonated by a base, assumed to be ammonia due to lack of further evidence.
Step 8. Second step of the Schiff base formation. The amine of S-adenosyl-L-methionine is involved in nucleophilic attack on the terminal carbonyl of the pyruvoyl residue.
Step 9. Final step of Schiff base formation. The intermediate dehydrates to form the Schiff base.
Step 10. The covalently attached intermediate decarboxylates and the post-translationally modified serine acts as an electron sink.
Step 11. Cys83 protonates the intermediate to reform the Schiff base.
Step 12. First step one of the hydrolysis of the Schiff base. Water is involved in nucleophilic attack on the imine.
Step 13. Final step the hydrolysis of the Schiff base. S-Adenosylmethioninamine is eliminated from the intermediate.
Step 14. His68 is deprotonated by a base, assumed to be water based on the lack of other evidence. Cys83 id re-protonated by another base, again assumed to be water.
Chemical components: cyclisation, unimolecular elimination by the conjugate base, tautomerisation (not keto-enol), decyclisation, decarboxylation, schiff base formed, intermediate terminated, inferred reaction step, intramolecular electrophilic addition, dehydration, deamination, cofactor used, bimolecular elimination, intramolecular rearrangement, intermediate formation, proton transfer, bimolecular homolytic addition, intramolecular elimination, bimolecular nucleophilic addition, native state of cofactor regenerated, enzyme-substrate complex formation, overall product formed, hydrolysis, enzyme-substrate complex cleavage, overall reactant used, native state of enzyme regenerated
References: Role of Cysteine-82 in the Catalytic Mechanism of HumanS-Adenosylmethionine Decarboxylase† (PMID:10029540); Crystal Structure of the Schiff Base Intermediate Prior to Decarboxylation in the Catalytic Cycle of Aspartate α-Decarboxylase (PMID:15184017); Evolutionary Links as Revealed by the Structure of Thermotoga maritima S-Adenosylmethionine Decarboxylase (PMID:15150268); Structure of a human S-adenosylmethionine decarboxylase self-processing ester intermediate and mechanism of putrescine stimulation of processing as revealed by the H243A mutant. (PMID:11583148)
